# cytokinin trans-hydroxylase
KEGG ortholog K10717
Symbol: CYP735A

## Reactions catalysed
  Isopentenyladenosine-5'-triphosphate + [Reduced NADPH---hemoprotein reductase] + Oxygen <=> trans-Zeatin riboside triphosphate + [Oxidized NADPH---hemoprotein reductase] + H2O (R08053)
  Isopentenyladenosine-5'-diphosphate + [Reduced NADPH---hemoprotein reductase] + Oxygen <=> trans-Zeatin riboside diphosphate + [Oxidized NADPH---hemoprotein reductase] + H2O (R08054)
  N6-(delta2-Isopentenyl)-adenosine 5'-monophosphate + [Reduced NADPH---hemoprotein reductase] + Oxygen <=> trans-Zeatin riboside monophosphate + [Oxidized NADPH---hemoprotein reductase] + H2O (R08055)

## Pathways
  Zeatin biosynthesis (map00908)
  Metabolic pathways (map01100)
  Biosynthesis of secondary metabolites (map01110)

## Functional classification
  KEGG Orthology (KO) > Brite Hierarchies > Protein families: metabolism > Cytochrome P450
  Cytochrome P450 > Cytochrome P450, plant type > CYP735 family

## Genes in model organisms
  Arabidopsis thaliana (thale cress): CYP735A2, CYP735A1
  Oryza sativa japonica (Japanese rice): 107275990, 9269428

## References
  Takei K et al. Arabidopsis CYP735A1 and CYP735A2 encode cytokinin hydroxylases that catalyze the biosynthesis of trans-Zeatin. J Biol Chem 279:41866-72 (2004) PMID:15280363 [CYP735A1 CYP735A2]
